SIK2: pathway-derived functional interactions
Reactome functional interaction network. Organism: Homo sapiens.

SIK2 acts on [activation] CRTC2.
SIK2 is acted on by [activation] CAB39, STK11, STRADA, STRADB.